A drug

[Properties]
  Formula: C13H21N3O3. HCl
  Exact mass: 303.1350
  Mol weight: 303.78

[Efficacy]
  Bronchodilator, beta2-Adrenergic receptor agonist

[Targets]
  ADRB2

[Pathways of the targets]
  Calcium signaling pathway (hsa04020)
  cAMP signaling pathway (hsa04024)
  Neuroactive ligand-receptor interaction (hsa04080)

[Interactions]
  Drug interaction

[Class]
  Cardiovascular agent
  DG01456  Adrenergic receptor agonist
  DG01455  beta-Adrenergic receptor agonist
  DG01452  beta2-Adrenergic receptor agonist

The drug described above: Carbuterol hydrochloride (USAN)
KEGG drug D03402

[Classification]
  Anatomical Therapeutic Chemical (ATC) classification > R RESPIRATORY SYSTEM > R03 DRUGS FOR OBSTRUCTIVE AIRWAY DISEASES > R03A ADRENERGICS, INHALANTS > R03AC Selective beta-2-adrenoreceptor agonists > R03AC10 Carbuterol
  Anatomical Therapeutic Chemical (ATC) classification > R RESPIRATORY SYSTEM > R03 DRUGS FOR OBSTRUCTIVE AIRWAY DISEASES > R03C ADRENERGICS FOR SYSTEMIC USE > R03CC Selective beta-2-adrenoreceptor agonists > R03CC10 Carbuterol
  Drug groups > Cardiovascular agent > DG01456  Adrenergic receptor agonist > DG01455  beta-Adrenergic receptor agonist > DG01452  beta2-Adrenergic receptor agonist
  Target-based classification of drugs > G Protein-coupled receptors > Rhodopsin family > Adrenaline > ADRB2

[Comment]
  Phenethylamine derivative
  ATC code: R03AC10 R03CC10

[Cross-references]
  CAS: 34866-46-1
  PubChem: 17397542
  LigandBox: D03402
  J-GLOBAL: J290.862J
